# vascular endothelial growth factor D (VEGF-D)
Organism: Homo sapiens

Receptors in cell-cell communication lists:
- KDR / FLT4: listed by Kirouac 2010